Mahajan2008_CardiacActionPotential_Arrhythmias (BioModels MODEL1006230048)

Publication: PMID 18160660

This a model from the article:
A rabbit ventricular action potential model replicating cardiac dynamics at rapid heart rates.
Mahajan A, Shiferaw Y, Sato D, Baher A, Olcese R, Xie LH, Yang MJ, Chen PS, Restrepo JG, Karma A, Garfinkel A, Qu Z, Weiss JN. Biophys J 2008 Jan 15;94(2):392-410 18160660 ,
Abstract:
Mathematical modeling of the cardiac action potential has proven to be a powerful tool for illuminating various aspects of cardiac function, including cardiac arrhythmias. However, no currently available detailed action potential model accurately reproduces the dynamics of the cardiac action potential and intracellular calcium (Ca(i)) cycling at rapid heart rates relevant to ventricular tachycardia and fibrillation. The aim of this study was to develop such a model. Using an existing rabbit ventricular action potential model, we modified the L-type calcium (Ca) current (I(Ca,L)) and Ca(i) cycling formulations based on new experimental patch-clamp data obtained in isolated rabbit ventricular myocytes, using the perforated patch configuration at 35-37 degrees C. Incorporating a minimal seven-state Markovian model of I(Ca,L) that reproduced Ca- and voltage-dependent kinetics in combination with our previously published dynamic Ca(i) cycling model, the new model replicates experimentally observed action potential duration and Ca(i) transient alternans at rapid heart rates, and accurately reproduces experimental action potential duration restitution curves obtained by either dynamic or S1S2 pacing.
This model was taken from the CellML repository and automatically converted to SBML.
The original model was: Mahajan A, Shiferaw Y, Sato D, Baher A, Olcese R, Xie LH, Yang MJ, Chen PS, Restrepo JG, Karma A, Garfinkel A, Qu Z, Weiss JN. (2008) - version=1.0
The original CellML model was created by:
Penny Noble
The University of Oxford


Rules and equations
- d(V)/dt = Itotal
- d(xh)/dt = ah * (1 - xh) - bh * xh
- d(xj)/dt = aj * (1 - xj) - bj * xj
- d(xm)/dt = am * (1 - xm) - bm * xm
- d(c1)/dt = alpha * c2 + k2 * xi1ca + k2t * xi1ba + r2 * po - (beta + r1 + k1t + k1) * c1
- d(c2)/dt = beta * c1 + k5 * xi2ca + k5t * xi2ba - (k6 + k6t + alpha) * c2
- d(xi1ca)/dt = k1 * c1 + k4 * xi2ca + s1 * po - (k3 + k2 + s2) * xi1ca
- d(xi1ba)/dt = k1t * c1 + k4t * xi2ba + s1t * po - (k3t + k2t + s2t) * xi1ba
- d(xi2ca)/dt = k3 * xi1ca + k6 * c2 - (k5 + k4) * xi2ca
- d(xi2ba)/dt = k3t * xi1ba + k6t * c2 - (k5t + k4t) * xi2ba
- d(xr)/dt = (xkrinf - xr) / taukr
- d(xs1)/dt = (xs1ss - xs1) / tauxs1
- d(xs2)/dt = (xs2ss - xs2) / tauxs2
- d(xtos)/dt = (xtos_inf - xtos) / txs
- d(ytos)/dt = (ytos_inf - ytos) / tys
- d(xtof)/dt = (xtof_inf - xtof) / txf
- d(ytof)/dt = (ytof_inf - ytof) / tyf
- d(Ca_JSR)/dt = (Ca_NSR - Ca_JSR) / taua
- d(xir)/dt = spark_rate * Qr - xir * (1 - taur * dCa_JSR / Ca_NSR) / taur
- d(Na_i)/dt = (-(xina + 3 * xiNaK + 3 * xiNaCa)) / (wca * 1000)
- d(Ca_dyad)/dt = xiryr - (Ca_dyad - Ca_submem) / taups
- d(Ca_submem)/dt = dcsib * (50 * (xir - jd - jca + jNaCa) - xbs)
- d(Ca_i)/dt = dciib * (jd - jup + jleak - xbi)
- d(Ca_NSR)/dt = dCa_JSR
- d(tropi)/dt = xbi
- d(trops)/dt = xbs
- FonRT = F / (R * T)
- past = floor(time_Environment / stim_period) * stim_period
- i_Stim = {stim_amplitude if time_Environment - past >= stim_offset and time_Environment - past <= stim_offset + stim_duration; otherwise 0}
- am = {0.32 * 1 * (V + 47.13) / (1 - exp((-0.1) * (V + 47.13))) if abs(V + 47.13) > 0.001; otherwise 3.2}
- bm = 0.08 * exp((-V) / 11)
- ah = {0.135 * exp((80 + V) / (-6.8)) if V < -40; otherwise 0}
- bh = {3.56 * exp(0.079 * V) + 310000 * exp(0.35 * V) if V < -40; otherwise 1 / (0.13 * (1 + exp((V + 10.66) / (-11.1))))}
- aj = {((-127140) * exp(0.2444 * V) - 3.474e-05 * exp((-0.04391) * V)) * 1 * (V + 37.78) / (1 + exp(0.311 * (V + 79.23))) if V < -40; otherwise 0}
- bj = {0.1212 * exp((-0.01052) * V) / (1 + exp((-0.1378) * (V + 40.14))) if V < -40; otherwise 0.3 * exp((-2.535e-07) * V) / (1 + exp((-0.1) * (V + 32)))}
- za = V * 2 * FonRT
- csm = Ca_submem / 1000
- rxa = {4 * pca * F * FonRT * (csm * exp(za) - 0.341 * Ca_o) / (2 * FonRT) if abs(za) < 0.001; otherwise 4 * pca * V * F * FonRT * (csm * exp(za) - 0.341 * Ca_o) / (exp(za) - 1)}
- poinf = 1 / (1 + exp((-(V - vth)) / s6))
- alpha = poinf / taupo
- beta = (1 - poinf) / taupo
- fca = 1 / (1 + (cat / Ca_dyad)^3)
- s1 = 0.0182688 * fca
- k1 = 0.024168 * fca
- s2 = s1 * r1 / r2 * k2 / k1
- s2t = s1t * r1 / r2 * k2t / k1t
- poi = 1 / (1 + exp((-(V - vx)) / sx))
- k3 = (1 - poi) / tau3
- k3t = k3
- Pr = 1 - 1 / (1 + exp((-(V - vy)) / sy))
- recov = 10 + 4954 * exp(V / 15.6)
- tau_ca = tca / (1 + (Ca_dyad / cpt)^4) + 0.1
- tauca = (recov - tau_ca) * Pr + tau_ca
- tauba = (recov - 450) * Pr + 450
- Ps = 1 / (1 + exp((-(V - vyr)) / syr))
- k6 = fca * Ps / tauca
- k5 = (1 - Ps) / tauca
- k6t = Ps / tauba
- k5t = (1 - Ps) / tauba
- k4 = k3 * alpha / beta * k1 / k2 * k5 / k6
- k4t = k3t * alpha / beta * k1t / k2t * k5t / k6t
- po = 1 - xi1ca - xi2ca - xi1ba - xi2ba - c1 - c2
- jca = gca * po * rxa
- xica = 2 * wca * jca
- aki = 1.02 / (1 + exp(0.2385 * (V - ek - 59.215)))
- bki = (0.49124 * exp(0.08032 * (V - ek + 5.476)) + 1 * exp(0.06175 * (V - ek - 594.31))) / (1 + exp((-0.5143) * (V - ek + 4.753)))
- xkin = aki / (aki + bki)
- xik1 = gkix * sqrt(K_o / 5.4) * xkin * (V - ek)
- xkrv1 = {0.00138 * 1 * (V + 7) / (1 - exp((-0.123) * (V + 7))) if abs(V + 7) > 0.001; otherwise 0.00138 / 0.123}
- xkrv2 = {0.00061 * 1 * (V + 10) / (exp(0.145 * (V + 10)) - 1) if abs(V + 10) > 0.001; otherwise 0.00061 / 0.145}
- taukr = 1 / (xkrv1 + xkrv2)
- xkrinf = 1 / (1 + exp((-(V + 50)) / 7.5))
- rg = 1 / (1 + exp((V + 33) / 22.4))
- xikr = gkr * sqrt(K_o / 5.4) * xr * rg * (V - ek)
- xs1ss = 1 / (1 + exp((-(V - 1.5)) / 16.7))
- xs2ss = xs1ss
- tauxs1 = {1 / (7.19e-05 / 0.148 + 0.000131 / 0.0687) if abs(V + 30) < 0.001 / 0.0687; otherwise 1 / (7.19e-05 * (V + 30) / (1 - exp((-0.148) * (V + 30))) + 0.000131 * (V + 30) / (exp(0.0687 * (V + 30)) - 1))}
- tauxs2 = 4 * tauxs1
- gksx = 1 + 0.8 / (1 + (0.5 / Ca_i)^3)
- rt1 = (-(V + 3)) / 15
- rt2 = (V + 33.5) / 10
- rt3 = (V + 60) / 10
- rt4 = (-V) / 30 * V / 30
- rt5 = (V + 33.5) / 10
- xtos_inf = 1 / (1 + exp(rt1))
- ytos_inf = 1 / (1 + exp(rt2))
- xtof_inf = xtos_inf
- ytof_inf = ytos_inf
- rs_inf = 1 / (1 + exp(rt2))
- txs = 9 / (1 + exp(-rt1)) + 0.5
- tys = 3000 / (1 + exp(rt3)) + 30
- txf = 3.5 * exp(rt4) + 1.5
- tyf = 20 / (1 + exp(rt5)) + 20
- xitos = gtos * xtos * (ytos + 0.5 * rs_inf) * (V - ek)
- xitof = gtof * xtof * ytof * (V - ek)
- xito = xitos + xitof
- sigma = (exp(Na_o / 67.3) - 1) / 7
- fNaK = 1 / (1 + 0.1245 * exp((-0.1) * V * FonRT) + 0.0365 * sigma * exp((-V) * FonRT))
- xiNaK = gNaK * fNaK * Na_i / (Na_i + xkmnai) * K_o / (K_o + xkmko)
- zw3 = Na_i^3 * Ca_o * exp(V * 0.35 * FonRT) - Na_o^3 * csm * exp(V * (0.35 - 1) * FonRT)
- zw4 = 1 + 0.2 * exp(V * (0.35 - 1) * FonRT)
- aloss = 1 / (1 + (xkdna / Ca_submem)^3)
- yz1 = xmcao * Na_i^3 + xmnao^3 * csm
- yz2 = xmnai^3 * Ca_o * (1 + csm / xmcai)
- yz3 = xmcai * Na_o^3 * (1 + (Na_i / xmnai)^3)
- yz4 = Na_i^3 * Ca_o + Na_o^3 * csm
- zw8 = yz1 + yz2 + yz3 + yz4
- jNaCa = gNaCa * aloss * zw3 / (zw4 * zw8)
- xiNaCa = wca * jNaCa
- bv = (1 - av) * cstar - 50
- Qr0 = {(Ca_JSR - 50) / 1 if Ca_JSR > 50 and Ca_JSR < cstar; av * Ca_JSR + bv if Ca_JSR >= cstar; otherwise 0}
- Qr = Ca_NSR * Qr0 / cstar
- sparkV = exp((-ay) * (V + 30)) / (1 + exp((-ay) * (V + 30)))
- spark_rate = gryr / 1 * po * abs(rxa) * sparkV
- xirp = po * Qr * abs(rxa) * gbarsr / 1 * exp((-ax) * (V + 30)) / (1 + exp((-ax) * (V + 30)))
- xicap = po * gdyad * abs(rxa)
- xiryr = xirp + xicap
- jup = vup * Ca_i * Ca_i / (Ca_i * Ca_i + cup * cup)
- jleak = gleak * Ca_NSR * Ca_NSR / (Ca_NSR * Ca_NSR + kj * kj) * (Ca_NSR * 16.667 - Ca_i)
- bpxs = bcal * xkcal / ((xkcal + Ca_submem) * (xkcal + Ca_submem))
- spxs = srmax * srkd / ((srkd + Ca_submem) * (srkd + Ca_submem))
- mempxs = bmem * kmem / ((kmem + Ca_submem) * (kmem + Ca_submem))
- sarpxs = bsar * ksar / ((ksar + Ca_submem) * (ksar + Ca_submem))
- dcsib = 1 / (1 + bpxs + spxs + mempxs + sarpxs)
- bpxi = bcal * xkcal / ((xkcal + Ca_i) * (xkcal + Ca_i))
- spxi = srmax * srkd / ((srkd + Ca_i) * (srkd + Ca_i))
- mempxi = bmem * kmem / ((kmem + Ca_i) * (kmem + Ca_i))
- sarpxi = bsar * ksar / ((ksar + Ca_i) * (ksar + Ca_i))
- dciib = 1 / (1 + bpxi + spxi + mempxi + sarpxi)
- jd = (Ca_submem - Ca_i) / taud
- xbi = xkon * Ca_i * (btrop - tropi) - xkoff * tropi
- xbs = xkon * Ca_submem * (btrop - trops) - xkoff * trops
- dCa_JSR = -xir + jup - jleak
- eks = 1 / FonRT * ln((K_o + prNaK * Na_o) / (K_i + prNaK * Na_i))
- xiks = gks * gksx * xs1 * xs2 * (V - eks)
- ena = 1 / FonRT * ln(Na_o / Na_i)
- xina = gna * xh * xj * xm * xm * xm * (V - ena)
- Itotal = -(xina + xik1 + xikr + xiks + xito + xiNaCa + xica + xiNaK + i_Stim)

Parameters
time_Environment (time); R = 8.31447; T = 308; F = 96.4853; K_o = 5.4; Ca_o = 1.8; Na_o = 136; V = -87.1698; wca = 8; stim_offset = 0; stim_period = 400; stim_duration = 3
stim_amplitude = -15; xm = 0.00107545; xh = 0.990691; xj = 0.993889; gna = 12; c1 = 1.82113e-05; c2 = 0.979323; xi1ca = 0.00120815; xi1ba = 3.36166e-05; xi2ca = 0.00417301; xi2ba = 0.0152426; gca = 182
pca = 0.00054; vth = 0; s6 = 8; vx = -40; sx = 3; vy = -40; sy = 4; vyr = -40; syr = 11.32; cat = 3; cpt = 6.09365; k2 = 0.000103615
k1t = 0.00413; k2t = 0.00224; r1 = 0.3; r2 = 3; s1t = 0.00195; tca = 78.0329; taupo = 1; tau3 = 3; gkix = 0.3; xr = 0.00707424; gkr = 0.0125; gks = 0.1386
xs1 = 0.0482676; xs2 = 0.105469; xtos = 0.00364777; ytos = 0.174404; xtof = 0.00364359; ytof = 0.993331; gtos = 0.04; gtof = 0.11; gNaK = 1.5; xkmko = 1.5; xkmnai = 12; gNaCa = 0.84
xkdna = 0.3; xmcao = 1.3; xmnao = 87.5; xmnai = 12.3; xmcai = 0.0036; cstar = 90; Ca_JSR = 97.5055; gryr = 2.58079; gbarsr = 26841.8; gdyad = 9000; ax = 0.3576; ay = 0.05
av = 11.3; taua = 100; taur = 30; xir = 0.00667926; cup = 0.5; kj = 50; vup = 0.4; gleak = 2.069e-05; Na_i = 11.4417; Ca_dyad = 1.71657; Ca_submem = 0.226941; Ca_i = 0.256752
Ca_NSR = 104.45; bcal = 24; xkcal = 7; srmax = 47; srkd = 0.6; bmem = 15; kmem = 0.3; bsar = 42; ksar = 13; xkon = 0.0327; xkoff = 0.0196; btrop = 70
tropi = 22.1717; trops = 19.8647; taud = 4; taups = 0.5; ek; K_i = 140; prNaK = 0.01833